Organism: Homo sapiens
Specific function: Binds sialylated glycoproteins.
Domains: V-set (PF07686)

Gene Ontology:
Biological process: regulation of osteoclast development; regulation of actin cytoskeleton organization; innate immune response; regulation of bone resorption
Cellular component: protein-containing complex; integral to membrane; plasma membrane

References:
PMID 14702039, PMID 16177791, PMID 24275569, PMID 17483134

Protein: Sialic acid-binding Ig-like lectin 15 (gene SIGLEC15, UniProt Q6ZMC9, HMDBP14209); also called Siglec-15, CD33 antigen-like 3